Olfr1294 (MGI:MGI:3031128)
Organism: Mus musculus
Type: Gene Ontology causal activity model

Annotated activities:
- Or4k44 acts causally upstream of or within sensory perception of smell [PMID 14611657]
- Or4k44 acts causally upstream of or within G protein-coupled receptor signaling pathway [PMID 14611657]
- Or4k44 has olfactory receptor activity [PMID 14611657]
Other statements:
- Or4k44 (located in membrane) [PMID 14611657]